SETD5
Type: protein
Organism: Homo sapiens
Identifier: Q9C0A6
Protein name: Histone-lysine N-methyltransferase SETD5

Targets:
SETD5 up-regulates Epigenetic_regulation (phenotype) (indirect). PMID 32299058
SETD5 up-regulates the activity of H3-3A by methylation at Lys37. PMID 31515109
SETD5 up-regulates the activity of H3-4 by methylation at Lys37. PMID 31515109
SETD5 up-regulates the activity of H3C1 by methylation at Lys37. PMID 31515109
SETD5 up-regulates the activity of Histone H3 (protein family) by methylation. PMID 31515109